Ortholog: heparan sulfate N-deacetylase/N-sulfotransferase NDST4
KEGG ortholog K02579
Symbol: NDST4
EC: 3.5.1.-, 2.8.2.8

Reactions catalysed:
* Poly[(1->4)-beta-D-glucuronosyl-(1->4)-N-acetyl-alpha-D-glucosaminyl] + H2O <=> Heparosan D-glucuronate + Acetate (R13046)
* 3'-Phosphoadenylyl sulfate + Heparosan D-glucuronate <=> Adenosine 3',5'-bisphosphate + Heparosan-N-sulfate D-glucuronate (R13047)

Pathways:
* Glycosaminoglycan biosynthesis - heparan sulfate / heparin (map00534)
* Metabolic pathways (map01100)

Modules:
* Glycosaminoglycan biosynthesis, heparan sulfate backbone (M00059)

Functional classification:
* KEGG Orthology (KO) > Brite Hierarchies > Protein families: metabolism > Glycosyltransferases
* Enzymes > 2. Transferases > 2.8  Transferring sulfur-containing groups > 2.8.2  Sulfotransferases > 2.8.2.8  [heparan sulfate]-glucosamine N-sulfotransferase
* Glycosyltransferases > Unclassified > Sulfotransferases

Genes in model organisms:
* Homo sapiens (human): NDST4
* Mus musculus (house mouse): Ndst4
* Rattus norvegicus (rat): Ndst4
* Danio rerio (zebrafish): ndst3

Cross-references:
* GO: 0102140 0015016

References:
* Aikawa J et al. Multiple isozymes of heparan sulfate/heparin GlcNAc N-deacetylase/GlcN N-sulfotransferase. Structure and activity of the fourth member, NDST4. J Biol Chem 276:5876-82 (2001) doi:10.1074/jbc.M009606200
